Complex: bZIP transcription factor complex, BATF-HLF
Organism: Homo sapiens
Complex Portal accession: CPX-7011
Also called: HLF-BATF transcription factor complex
Assembly: Heterodimer

Transcription factor complex which binds to a specific DNA consensus sequence to regulate transcription. The DNA recognition sequence depends on the composition of the bZIP dimer with the complex either binding to the preferred region of one of the partners or to a novel bZIP cognate site.

Properties: Dimerization is mediated by the basic leucine-zipper (bZIP) 60-80 amino acid domain, consisting of a highly conserved DNA binding basic region and a more diversified leucine zipper dimerization region. The latter domain adopts an alpha helical structure where leucine, or leucine-like, side chains line up on the same side of the helix and interact with the alpha helix of the leucine zipper of the other family member to enable dimer formation. DNA binding specificity appears to be linked to low-affinity binding sites which guide transcription factors to their cognate target sites.

Gene Ontology: regulation of transcription by RNA polymerase II (GO:0006357); nucleus (GO:0005634); RNA polymerase II transcription regulatory region sequence-specific DNA binding (GO:0000977); DNA-binding transcription factor activity, RNA polymerase II-specific (GO:0000981); RNA polymerase II transcription regulator complex (GO:0090575)

Components:
- BATF (Basic leucine zipper transcriptional factor ATF-like, UniProt Q16520), 1 copy
- HLF (Transcription factor HLF, UniProt Q16534), 1 copy

Evidence: physical interaction evidence used in manual assertion (ECO:0000353); intact:EBI-26589121
References: PMID 28186491, PMID 23661758